Organism: Staphylococcus aureus (strain MW2)

Member: Transketolase, gene tkt (MW1229), UniProt P66963, EC 2.2.1.1
  D-sedoheptulose 7-phosphate + D-glyceraldehyde 3-phosphate = aldehydo-D-ribose 5-phosphate + D-xylulose 5-phosphate [RHEA:10508]
  Cofactors: Mg(2+), Ca(2+), Mn(2+), Co(2+), thiamine diphosphate
  Function: Catalyzes the transfer of a two-carbon ketol group from a ketose donor to an aldose acceptor, via a covalent intermediate with the cofactor thiamine pyrophosphate (By similarity). Thus, catalyzes the reversible transfer of a two-carbon ketol group from sedoheptulose-7-phosphate to glyceraldehyde-3-phosphate, producing xylulose-5-phosphate and ribose-5-phosphate (By similarity).
  Evidence for the pathway: curator inference

Sub-pathway: D-ribose 5-phosphate from D-ribulose 5-phosphate (non-oxidative stage)
Step 1 of 1: Ribose-5-phosphate isomerase A, gene rpiA (MW2256), UniProt P66696, EC 5.3.1.6
  aldehydo-D-ribose 5-phosphate = D-ribulose 5-phosphate [RHEA:14657]
  Function: Catalyzes the reversible conversion of ribose-5-phosphate to ribulose 5-phosphate.
  Evidence for the pathway: by sequence model

Sub-pathway: D-ribulose 5-phosphate from D-glucose 6-phosphate (oxidative stage)
Step 3 of 3: 6-phosphogluconate dehydrogenase, decarboxylating, gene gnd (MW1464), UniProt P63335, EC 1.1.1.44
  6-phospho-D-gluconate + NADP(+) = D-ribulose 5-phosphate + CO2 + NADPH [RHEA:10116]
  Evidence for the pathway: by similarity

Pathway: pentose phosphate pathway (carbohydrate degradation) in Staphylococcus aureus (strain MW2).
